microRNA 101
KEGG ortholog K17129
Symbol: MIR101

## Pathways
* MicroRNAs in cancer (map05206)

## Functional classification
* KEGG Orthology (KO) > Brite Hierarchies > Protein families: signaling and cellular processes > Exosome
* KEGG Orthology (KO) > Brite Hierarchies > RNA family > Non-coding RNAs
* Exosome > Exosomal RNA > Exosomal RNA of breast milk
* Non-coding RNAs > Other eukaryotic RNA > Micro RNA

## Genes in model organisms
* Homo sapiens (human): MIR101-1, MIR101-2
* Mus musculus (house mouse): Mir101c, Mir101a, Mir101b
* Rattus norvegicus (rat): Mir101-2, Mir101a
* Danio rerio (zebrafish): mir101a, mir101b

## References
* Hu Z et al. MicroRNA-101 suppresses motility of bladder cancer cells by targeting c-Met. Biochem Biophys Res Commun 435:82-7 (2013) doi:10.1016/j.bbrc.2013.04.042
